# rnf4 (ring finger protein 4)

Organism: Danio rerio
Source: UbiBrowser, known E3 ligase substrates

E3 family: Other

Substrates (1):
- dnmt1 (DNA methyltransferase 1): RNF4 regulates zebrafish granulopoiesis through the DNMT1-C/EBPalpha axis.; PMID 29634367
